Published model iCR744: Amino acids and related molecules
Organism: an organism that the file does not name
5 reactions and 6 genes.
The model file names no subsystems; reactions are grouped by the subsystem or pathway that their identifiers have in BiGG, VMH, KEGG or MetaCyc, so a group may be only a fragment of its pathway.

- alaala + h2o → 2 ala-D in the extracellular. D-alanyl-aminopeptidase (EC 3.4.13.22), encoded by Rfer_3107.
- fmet + h2o → for + met-L in the cytoplasm. formylmethionine deformylase (EC 3.5.1.31), encoded by Rfer_3860 or Rfer_2202.
- gthrd + h2o → cgly + glu-L in the extracellular. gamma-glutamyltransferase (EC 3.4.19, 3.4.19.13), encoded by Rfer_3386.
- coa + mmalsa-S + nad → co2 + nadh + ppcoa in the cytoplasm. methylmalonate-semialdehyde dehydrogenase (acylating), encoded by Rfer_0372.
- cys-L + h2o → h2s + h + nh4 + pyr in the cytoplasm. Tryptophanase (L-cysteine) (EC 4.4.1.1, 4.4.1.28, 4.4.1.8), encoded by Rfer_2475.

Genes: Rfer_3107, Rfer_3860, Rfer_2202, Rfer_3386, Rfer_0372, Rfer_2475